EC 2.3.1.113: anthranilate N-malonyltransferase

Class: Transferases (EC 2.-.-.-) > Acyltransferases (EC 2.3.-.-) > Transferring groups other than amino-acyl groups (EC 2.3.1.-)
Reaction catalysed:
- anthranilate + malonyl-CoA = N-malonylanthranilate + CoA
Rhea reactions: anthranilate + malonyl-CoA = N-malonylanthranilate + CoA (RHEA:17557)
